Compound: Complestatin
KEGG compound C15695
Also called: Chloropeptin II

[Properties]
- Formula: C61H45Cl6N7O15
- Exact mass: 1325.1105
- Mol weight: 1328.7659
- Sequence: 0 4-Hydroxybenzoylformate  1 Trp  2 D-Hpg  3 D-Hpg  4 D-Hpg 5 Tyr  6 D-Hpg
- Type: NRP
- Organism: Streptomyces lavendulae
- Gene: 0-1 comA [UP:Q93N89]; 2 comB [UP:Q93N88]; 3-5 comC [UP:Q93N87]; 6 comD [UP:Q93N86]

[Comment]
- 2 and 4 D-Hpg are modified by 3,5-dichloro. (i.e. D-3,5-Dichloro-4-hydroxyphenylglycine)

[Cross-references]
- CAS: 69598-75-0
- PubChem: 47205021
- ChEBI: 65619
- NIKKAJI: J342.505C
